Ttll3 (MGI:MGI:2141418)
Organism: Mus musculus
Type: Gene Ontology causal activity model

Annotated activities:
- Ttll3 acts causally upstream of or within cilium assembly [PMID 23897886]